Caspase3 activation signaling ( TNFR1 signaling pathway )

Organism: Homo sapiens
Source: INOH (Pathway Commons 12) IEV_0003412

PMID: 16200196

Steps in order:

Step 1: Cleavage
Procaspase3 → caspase3 caspase domain + caspase3 prodomain
Location: cytosol
Catalysed by: Caspase8
Where:
  Procaspase3: any of CASP3
  caspase3 caspase domain = complex of p17, p12
  p17: any of CASP3
  p12: any of CASP3
  caspase3 prodomain: any of CASP3
  Caspase8 = complex of caspase8 caspase domain, caspase8 caspase domain
  caspase8 caspase domain = complex of p18, p10
  p18: any of CASP8
  p10: any of CASP8
PMID: 16200196
Follows, from another pathway: Caspase8 activation signaling ( TNFR1 signaling pathway )
Next: step 2

Step 2: Binding
caspase3 caspase domain + caspase3 caspase domain → Caspase3
Location: cytosol
Where:
  Caspase3 = complex of caspase3 caspase domain, caspase3 caspase domain
PMID: 16200196

Genes (2): CASP3, CASP8